Pathway: Carbohydrate biosynthesis
Organism: Yarrowia lipolytica (strain CLIB 122 / E 150) (Yeast) (Candida lipolytica)

Class: Carbohydrate biosynthesis

Member: Alpha,alpha-trehalose-phosphate synthase [UDP-forming], gene TPS1 (YALI0E14685g), UniProt O74932, EC 2.4.1.15
  D-glucose 6-phosphate + UDP-alpha-D-glucose = alpha,alpha-trehalose 6-phosphate + UDP + H(+) [RHEA:18889] PMID:21931609
  Function: Synthase catalytic subunit of the trehalose synthase complex that catalyzes the production of trehalose from glucose-6-phosphate and UDP-alpha-D-glucose in a two step process (PubMed:21931609). The disaccharide trehalose serves as a storage carbohydrate that is mobilized during spore germination (PubMed:21931609).
  Evidence for the pathway: curator inference
